Casjensviridae DNA helicase
KEGG ortholog K26864

Functional classification:
KEGG Orthology (KO) > Not Included in Pathway or Brite > Unclassified: genetic information processing > Viral proteins
